NAD+ + L-Glutamic acid + H2O = NADH + 2-Oxo-glutaric acid + NH3 ( Glutamic acid and Glutamine metabolism )
Source: INOH, through Pathway Commons. Organism: Homo sapiens.
Genes (2): GLUD1, GLUD2
Small molecules (3): 2-Oxo-glutaric acid; L-glutamic acid; ammonia
The pairs below are inferred automatically from reactions and complexes. Any citations are for those, not for the pair itself. Where INOH names a whole class, such as kinases, every member is listed, tested or not.

Binary relations derived from the pathway's reactions:
- Each of 2-Oxo-glutaric acid, L-glutamic acid, ammonia is consumed under control of GLUD1, GLUD2.
- Each of 2-Oxo-glutaric acid, ammonia is used to produce L-glutamic acid.
- L-glutamic acid is used to produce 2-Oxo-glutaric acid, ammonia.
- Each of GLUD1, GLUD2 controls production of 2-Oxo-glutaric acid, L-glutamic acid, ammonia.
- 2-Oxo-glutaric acid reacts with ammonia.